Landomycin D (cpd19947) in ModelSEED biochemistry

formula C31H34O12, charge 0, mass 598.0; SMILES Cc1cc(O)c2c(c1)C[C@@H](O)C1=C2C(=O)c2c(O)ccc(O[C@H]3C[C@@H](O)[C@H](O[C@H]4C[C@@H](O)[C@H](O)[C@@H](C)O4)[C@@H](C)O3)c2C1=O; InChIKey OUHUAIDDBQQIFA-MXODATPMSA-N

KEGG C18684

Formed in:
- 8-D-Olivosyl-landomycin => Landomycin D (rxn16189)
Consumed in:
- Landomycin D => Landomycin E (rxn16190)